EC 4.4.1.40: C-phycoerythrin beta-cysteine-48/59 phycoerythrobilin lyase

Class: Lyases (EC 4.-.-.-) > Carbon-sulfur lyases (EC 4.4.-.-) > Carbon-sulfur lyases (EC 4.4.1.-)
Reaction catalysed:
- phycoerythrobilin-L-cysteinyl(48)/L-cysteinyl(59)-[C-phycoerythrin beta-subunit] = apo-L-cysteinyl(48)/L-cysteinyl(59)-[C-phycoerythrin beta-subunit] + (2R,3E)-phycoerythrobilin
Rhea reactions: phycoerythrobilin-L-cysteinyl(48)/L-cysteinyl(59)-[C-phycoerythrin beta-subunit] = apo-L-cysteinyl(48)/L-cysteinyl(59)-[C-phycoerythrin beta-subunit] + (2R,3E)-phycoerythrobilin (RHEA:68628)
Comments:
- The enzyme, characterized from the cyanobacterium Microchaete diplosiphon, catalyzes the attachment of the phycobilin chromophore (3E)-phycoerythrobilin (PEB) to cysteine 48 and 59 of the beta subunits of the phycobiliprotein C-phycoerythrin.
- The enzyme first ligates the A ring of PEB to cysteine-48, followed by the attachment of the D ring to cysteine-59.
- The numbering used here corresponds to the enzyme from Microchaete diplosiphon, and could vary slightly in other organisms.
- The reaction requires the presence of the chaperone-like protein CpeZ.
